IBSP: pathway-derived functional interactions
Reactome functional interaction network. Organism: Homo sapiens.

- IBSP is functionally linked, without direction, to [same complex, shared input] COL4A1, COL4A2, COL4A3, COL4A4, COL4A5, COL4A6, ITGAV, ITGB3, PDNP1.